Glybuzole (JAN/INN)
KEGG drug D01210
Also called: Gludiase (TN)

Properties
- Formula: C12H15N3O2S2
- Exact mass: 297.0606
- Mol weight: 297.40

Efficacy
- Antidiabetic, Hypoglycemic

Cross-references
- CAS: 1492-02-0
- PubChem: 7848273
- LigandBox: D01210
- NIKKAJI: J3.669B
